A compound

Properties
  Formula: C13H18O5S
  Exact mass: 286.0875
  Mol weight: 286.35

Classification
  Pesticides > Pesticides > Herbicides > Others

The compound described above: Ethofumesate
KEGG compound C18829

Cross-references
  CAS: 26225-79-6
  PubChem: 124489503
  ChEBI: 81990
